Organism: Mus musculus

Receptors in cell-cell communication lists:
Nrp1 (Neuropilin-1): listed by ConnectomeDB2025; inferred from the human pair; PMID 15695515

Ligand: Fgfbp1
Protein name: Fibroblast growth factor-binding protein 1